MNXR169353: lipoate--protein ligase

Reaction: L-lysyl-[lipoyl-carrier protein] + (R)-lipoate + ATP = N(6)-[(R)-lipoyl]-L-lysyl-[lipoyl-carrier protein] + diphosphate + AMP
Not balanced or not checked.
Compounds:
- L-lysyl-[lipoyl-carrier protein] (MNXM1090150; rheaG:10500)
- (R)-lipoate (MNXM1371179; chebi:83088), C8H13O2S2, charge -1, SMILES O=C([O-])CCCC[C@@H]1CCSS1
- ATP (MNXM3; chebi:30616), C10H12N5O13P3, charge -4, SMILES NC1=NC=NC2=C1N=CN2[C@@H]1O[C@H](COP(=O)([O-])OP(=O)([O-])OP(=O)([O-])[O-])[C@@H](O)[C@H]1O
- N(6)-[(R)-lipoyl]-L-lysyl-[lipoyl-carrier protein] (MNXM1090152; rheaG:10502)
- diphosphate (MNXM11; chebi:33019), HO7P2, charge -3, SMILES [H]OP(=O)([O-])OP(=O)([O-])[O-]
- AMP (MNXM728294; chebi:456215), C10H12N5O7P, charge -2, SMILES NC1=NC=NC2=C1N=CN2[C@@H]1O[C@H](COP(=O)([O-])[O-])[C@@H](O)[C@H]1O
EC numbers: 6.3.1.20 (lipoate--protein ligase)

The same reaction in each source database:
- Rhea 49288: L-lysyl-[lipoyl-carrier protein] + (R)-lipoate + ATP = N(6)-[(R)-lipoyl]-L-lysyl-[lipoyl-carrier protein] + AMP + diphosphate + H(+)
